Target: ALPL
Organism: Homo sapiens
Identifier: P05186
Protein name: Alkaline phosphatase, tissue-nonspecific isozyme

Regulation collected from pathway and interaction resources:
MAP3K14 (Mitogen-activated protein kinase kinase kinase 14) acts on ALPL [CancerCellMap, HPRD, InnateDB, PhosphoPoint; PMID 15208311]
RUNX2 (Runt-related transcription factor 2) induces transcription of ALPL [NTNU.Curated, Pavlidis2021, SIGNOR; PMID 11331591, 15383550, 17352650, 18287524, 19259985, 23287548]
ZEB2 (Zinc finger E-box-binding homeobox 2) represses transcription of ALPL [GEREDB, NTNU.Curated; PMID 11477103, 19424592]
AR (Androgen receptor) regulates transcription of ALPL [HTRIdb; PMID 20610535]
DLX5 (Homeobox protein DLX-5) induces transcription of ALPL [Pavlidis2021; PMID 15383550]
ESR1 (Estrogen receptor) regulates transcription of ALPL [HTRIdb; PMID 18414489]
ESR2 (Estrogen receptor beta) regulates transcription of ALPL [PAZAR; PMID 21235772]
FGF2 (Fibroblast growth factor 2) represses transcription of ALPL [SIGNOR; PMID 19049325]
ID1 (DNA-binding protein inhibitor ID-1) represses transcription of ALPL [NTNU.Curated; PMID 18287524]
ID2 (DNA-binding protein inhibitor ID-2) represses transcription of ALPL [NTNU.Curated; PMID 18287524]
ID3 (DNA-binding protein inhibitor ID-3) represses transcription of ALPL [NTNU.Curated; PMID 18287524]
KLF4 (Krueppel-like factor 4) induces transcription of ALPL [NTNU.Curated; PMID 23558921]
MSX2 (Homeobox protein MSX-2) represses transcription of ALPL [NTNU.Curated; PMID 15383550]
PBX1 (Pre-B-cell leukemia transcription factor 1) induces transcription of ALPL [Pavlidis2021; PMID 21597276]
SP3 (Transcription factor Sp3) induces transcription of ALPL [DoRothEA-A, ExTRI, HOCOMOCO, HTRI, HTRIdb, TRRUST, DoRothEA confidence A; PMID 11073119]
hsa-miR-204-5p targets the mRNA of ALPL [miRTarBase; PMID 23472141, 33138854]
hsa-miR-149* targets the mRNA of ALPL [miRTarBase; PMID 32898999]
hsa-miR-26a-5p targets the mRNA of ALPL [miRTarBase; PMID 35246197]
Small molecules without a cited paper, each acts on ALPL: 444795 [CancerDrugsDB]
Binding partners, no direction known: TRAF2 [CancerCellMap, HPRD, InnateDB; PMID 15208311]; TRAF3 [CancerCellMap, HPRD, InnateDB, NetPath; PMID 15208311]

Intercellular roles and location: cell surface, ecm, extracellular, intracellular, peripheral, plasma membrane, plasma membrane peripheral, transmembrane
NetPath pathways: Advanced glycation end-products (AGE/RAGE); Ghrelin; Tumor necrosis factor (TNF) alpha